Possible Homo sapiens genes, matched automatically to the figure's text: CCL20, CCR6, LPL, IFNG, STAT3, CD4

Caption: Coordinating reactions in the intestine elicited by LGG in response to S. Infantis infection. Oral infection with Salmonella Infantis causes diarrhea in newly weaned piglets. LGG pretreatment prevents colonization of the jejunum by Salmonella, thereby blunting pathogen invasion. In response to S. Infantis infection, LGG enhances the expression of IL-22 and STAT3 activity, thus inducing the production of antimicrobial proteins to protect mucosal surfaces from invading pathogens. Elevation of IL-22BP expression is significant in prevention of the IL-22-associated proinflammatory damage to tissues. LGG suppresses the expression of the inflammatory chemokine CCL20, which attracts CCR6+ cells to tissues. LGG downregulates the expression of IL-7 and IL-7Rα but elevates the expression of T-bet, which has been proposed as a suppressor of IL-7Rα (Powell et al., ). LGG is potential in preventing aberrant CD4+ IFNγ+ T cell responses and excessive IFNγ production in the PPs caused by intracellular bacteria. The above activity of LGG against Salmonella and its regulation of immune responses during S. Infantis infection contribute to the amelioration of intestinal inflammation.
Paper: Oral Administration of Lactobacillus rhamnosus GG Ameliorates Salmonella Infantis-Induced Inflammation in a Pig Model via Activation of the IL-22BP/IL-22/STAT3 Pathway. Gui-Yan Yang, et al. Front Cell Infect Microbiol. 2017;7:323. PMC5514694, F9
Pathway figure: Coordinating reactions in the intestine elicited by LGG in response to S
